Text mining of the figure suggests these Homo sapiens genes: RNF43, CA1, APC, COPE, TLE3, DKK3, DKK4, SPEN, STK11, EP300, RICTOR, PTEN, AKT2, NRARP, TSC1, TSC2, TEC, MTOR, RHEB, AKT3, RPTOR

Caption: Alterations in (a) Wnt pathway, (b) PI3K-mTOR pathway and (c) Notch pathway. The node represents the percentage of each gene mutation and copy number alterations of (left half) subtype-1 and (right half) of subtype-2 pancreatic tumours. The nodes are coloured according to the types of genes: Blue nodes for tumour suppressor genes and red for oncogenes. The interaction types are as given in the figure legend.
Paper: Proteogenomic analysis of pancreatic cancer subtypes. Doris Kafita, et al. PLoS One. 2021;16(9):e0257084. PMC8432812, F5
Pathway figure: Proteogenomic analysis of pancreatic cancer subtypes
